Organism: Homo sapiens
Source: DisGeNet, disease

Members (35):
ABCC2, ACE, ADORA1, ADORA2A, CCL11, CCL24, CYP2C9, CYSLTR1, CYSLTR2, FASLG, FCER1A, FCER1G, GSTM1, GSTP1, GZMB, HLA-B, HLA-DRB1, HNMT, HSPA1A, HSPA1L, IL10, IL13, IL4, LTC4S, MLN, MS4A2, NAT2, NLRP3, POSTN, PTGER3, PTGS1, TAC1, TBXAS1, TNF, TNFRSF10A

Category: Drug Allergy